Antibiotic biosynthesis in Streptomyces rishiriensis

Class: Antibiotic biosynthesis

Member: C-methyltransferase CouO, gene couO, UniProt Q9F8T9, EC 2.1.1.-
  Function: Mediates C-methylation at the 8-position of the aminocoumarin moieties in coumermycin A1 in the biosynthetic pathway of coumermycin antibiotic. Active on both mono- and bis-amides for mono- and di-C-methylation adjacent to the phenolic hydroxyl before it is glycosylated by CouM.
